# CprR cationic peptide resistance regulator (cprR, PA3077)

Organism: Pseudomonas aeruginosa PAO1
Location: Cytoplasmic
General function: positive regulation of phospholipid biosynthetic process, phosphorelay signal transduction system, regulation of transcription, DNA-templated
Specific function: phosphorelay response regulator activity, DNA binding